znfl1b (ZFIN:ZDB-GENE-110131-6)
Organism: Danio rerio
Type: Gene Ontology causal activity model

Annotated activities:
- znfl1b acts causally upstream of or within hindbrain development [PMID 30472261]